Desloratadine and pseudoephedrine sulfate
KEGG drug D10850
Also called: Clarinex-D (TN); Aerinaze (TN)

[Properties]
- Component: Desloratadine, Pseudoephedrine sulfate

[Efficacy]
- Antiallergic

[Diseases]
- Seasonal allergic rhinitis

[Classification]
- Anatomical Therapeutic Chemical (ATC) classification > R RESPIRATORY SYSTEM > R01 NASAL PREPARATIONS > R01B NASAL DECONGESTANTS FOR SYSTEMIC USE > R01BA Sympathomimetics > R01BA52 Pseudoephedrine, combinations
- New drug approvals in Europe [br08329.html] > European public assessment reports (EPAR) authorised medicine

[Comment]
- ATC code: R01BA52
- Product: D10850<US>

[Cross-references]
- PubChem: 319902650
